Disease: Barber-Say syndrome
KEGG disease H01934
Category: Congenital malformation

Barber-Say syndrome (BSS) is a rare autosomal dominant disorder characterized by generalized hypertrichosis especially at the back, other typical abnormalities of the skin, and facial dysmorphisms. It has been reported that BSS is due to mutations in TWIST2.

Genes:
- TWIST2 (twist family bHLH transcription factor 2)

Classification:
- Human diseases in ICD-11 classification > 20 Developmental anomalies > Multiple developmental anomalies or syndromes > LD27  Syndromes with skin or mucosal anomalies as a major feature

Cross-references:
- ICD-11: LD27.3
- MeSH: C537908
- OMIM: 209885

References:
- Marchegiani S et al. Recurrent Mutations in the Basic Domain of TWIST2 Cause Ablepharon Macrostomia and Barber-Say Syndromes. Am J Hum Genet 97:99-110 (2015) doi:10.1016/j.ajhg.2015.05.017
- Haensel J et al. Case report supporting that the Barber-Say and ablepharon macrostomia syndromes could represent one disorder. Am J Med Genet A 149A:2236-40 (2009) doi:10.1002/ajmg.a.32993
